MNXR116342: RXN-10129.c

Reaction: H(+) + 3-chlorophenol + O2 + NADPH = 4-chlorocatechol + NADP(+) + H2O
Mass and charge balanced.
Compounds:
- H(+) (MNXM1; mnx:PROTON), H, charge 1, SMILES [H+]
- 3-chlorophenol (MNXM6789; chebi:38855), C6H5ClO, charge 0, SMILES OC1=CC(Cl)=CC=C1
- O2 (MNXM735438; chebi:15379), O2, charge 0, SMILES O=O
- NADPH (MNXM738702; chebi:57783), C21H26N7O17P3, charge -4, SMILES NC(=O)C1=CN([C@@H]2O[C@H](COP(=O)([O-])OP(=O)([O-])OC[C@H]3O[C@@H](N4C=NC5=C4N=CN=C5N)[C@H](OP(=O)([O-])[O-])[C@@H]3O)[C@@H](O)[C@H]2O)C=CC1
- 4-chlorocatechol (MNXM2332; chebi:27772), C6H5ClO2, charge 0, SMILES OC1=C(O)C=C(Cl)C=C1
- NADP(+) (MNXM5; chebi:58349), C21H25N7O17P3, charge -3, SMILES NC(=O)C1=CC=C[N+]([C@@H]2O[C@H](COP(=O)([O-])OP(=O)([O-])OC[C@H]3O[C@@H](N4C=NC5=C4N=CN=C5N)[C@H](OP(=O)([O-])[O-])[C@@H]3O)[C@@H](O)[C@H]2O)=C1
- H2O (WATER; mnx:WATER), H2O, charge 0, SMILES [H]O[H]
EC numbers: 1.14.13.-; 1.14.13.7 (phenol 2-monooxygenase (NADPH))

The same reaction in each source database:
- MetaCyc RXN-10129: 3-chlorophenol + dioxygen + NADPH + H+ => 4-chlorocatechol + H2O + NADP+
- ModelSEED rxn20875 (RXN-10129.c): NADPH + O2 + H+ + 3-Chlorophenol = H2O + NADP + 4-Chlorocatechol
